# serine-type D-Ala-D-Ala carboxypeptidase/endopeptidase
KEGG ortholog K18988
Symbol: ampH
EC: 3.4.16.4, 3.4.21.-

Functional classification:
- KEGG Orthology (KO) > Brite Hierarchies > Protein families: metabolism > Peptidases and inhibitors
- KEGG Orthology (KO) > Brite Hierarchies > Protein families: metabolism > Peptidoglycan biosynthesis and degradation proteins
- Enzymes > 3. Hydrolases > 3.4  Acting on peptide bonds (peptidases) > 3.4.16  Serine-type carboxypeptidases > 3.4.16.4  serine-type D-Ala-D-Ala carboxypeptidase
- Peptidases and inhibitors > Serine peptidases > Family S12: D-Ala-D-Ala carboxypeptidase B family
- Peptidoglycan biosynthesis and degradation proteins > Peptidoglycan biosynthesis and degradation > DD-Carboxypeptidase/DD-Endopeptidase (Low molecular weight PBP)

Genes in model organisms:
- Escherichia coli K-12 MG1655: ampH

Cross-references:
- COG: COG1680
- GO: 0008658 0009002

References:
- Gonzalez-Leiza SM et al. AmpH, a bifunctional DD-endopeptidase and DD-carboxypeptidase of Escherichia coli. J Bacteriol 193:6887-94 (2011) doi:10.1128/JB.05764-11
